GlcNAc-(1->4)-MurNAc(oyl-L-Ala-gamma-D-Glu-L-Lys-(Gly)5-D-Ala-D-Ala)-diphosphoundecaprenol (cpd23333) in ModelSEED biochemistry

formula C104H170N14O30P2, charge -2, mass 2158.0; SMILES CC(=O)N[C@H]1[C@H](O[C@H]2[C@H](O[C@H](C)C(=O)N[C@@H](C)C(=O)N[C@H](CCC(=O)N[C@@H](CCCCNC(=O)CNC(=O)CNC(=O)CNC(=O)CNC(=O)C[NH3+])C(=O)N[C@H](C)C(=O)N[C@H](C)C(=O)[O-])C(N)=O)[C@@H](NC(C)=O)[C@@H](OP(=O)([O-])OP(=O)([O-])OC/C=C(/C)CC/C=C(/C)CC/C=C(/C)CC/C=C(/C)CC/C=C(/C)CC/C=C(/C)CC/C=C(/C)CC/C=C(/C)CC/C=C(\C)CC/C=C(\C)CCC=C(C)C)O[C@@H]2CO)O[C@H](CO)[C@@H](O)[C@@H]1O; InChIKey CXIOLGPNCLFPPI-SUNKJSOLSA-L

Synonyms: N-acetyl-muramoyl-(pentapeptide)-(glycyl)5-N-acetylglucosamine-diphosphoundecaprenol; N-acetylmuramoyl-L-alanyl-D-glutamyl-L-lysyl-(glycyl)5-D-alanyl-D-alanine-diphosphoundecaprenyl-N-acetylglucosamine; N-acetylmuramoyl-L-alanyl-D-isoglutaminyl-L-lysyl-(N6-pentaglycyl)-D-alanyl-D-alanine-diphosphoundecaprenyl-N-acetylglucosamine; GlcNAc-(1->4)-MurNAc(oyl-L-Ala-gamma-D-isoGln-L-Lys-(Gly)5-D-Ala-D-Ala)-diphosphoundecaprenol; N-acetylmuramoyl-L-alanyl-D-isoglutaminyl-L-lysyl-(glycyl)5-D-alanyl-D-alanine-diphosphoundecaprenyl-N-acetylglucosamine; Und-PP-[beta-D-GlcNAc-(1->4)]-MurNAc-L-Ala-gamma-D-iGln-(6-N-Gly5)-L-Lys-D-Ala-D-Ala; a peptidoglycan monomer (S. aureus); beta-D-GlcNAc-(1->4)-MurNAc(oyl-L-Ala-gamma-D-iGln-[N6-(Gly5)]-L-Lys-D-Ala-D-Ala)-PP-Und

MetaCyc CPD-12297

Formed in:
- GlcNAc-(1->4)-MurNAc(oyl-L-Ala-gamma-D-iGln-L-Lys-(Gly)3-D-Ala-D-Ala)-diphosphoundecaprenol + 2 Charged-GLY-tRNAs <=> GlcNAc-(1->4)-MurNAc(oyl-L-Ala-gamma-D-Glu-L-Lys-(Gly)5-D-Ala-D-Ala)-diphosphoundecaprenol + 2 GLY-tRNAs (rxn21616, EC 2.3.2.18)
- H+ + Bactoprenyl diphosphate => GlcNAc-(1->4)-MurNAc(oyl-L-Ala-gamma-D-Glu-L-Lys-(Gly)5-D-Ala-D-Ala)-diphosphoundecaprenol (rxn59577)
Consumed in:
- 2 GlcNAc-(1->4)-MurNAc(oyl-L-Ala-gamma-D-Glu-L-Lys-(Gly)5-D-Ala-D-Ala)-diphosphoundecaprenol <=> H+ + Bactoprenyl diphosphate + [N-acetylglucosamine-N-acetylmuramoyl-L-alanyl-D-glutamyl-L-lysyl-(Gly5)-D-alanyl-D-alanine]2 diphospho-undecaprenyl (rxn21612, EC 2.4.1.129)
- H2O + GlcNAc-(1->4)-MurNAc(oyl-L-Ala-gamma-D-Glu-L-Lys-(Gly)5-D-Ala-D-Ala)-diphosphoundecaprenol + CPD-19305 <=> 2 H+ + Bactoprenyl diphosphate + di-trans,poly-cis-Undecaprenyl phosphate + Rbo-P-Teichoic-aureus-peptidoglycan (rxn47076)